Methacholine Chloride
Rattus norvegicus, Comparative Toxicogenomics Database, MeSH D016210

Interactions in context:
- 1,2-bis(2-aminophenoxy)ethane-N,N,N',N'-tetraacetic acid affects the reaction [Methacholine Chloride affects the reaction [CACNA1E protein results in increased transport of Barium]] (PMID 12663092)
- 1-(6-((3-methoxyestra-1,3,5(10)-trien-17-yl)amino)hexyl)-1H-pyrrole-2,5-dione inhibits the reaction [Methacholine Chloride affects the reaction [CACNA1E protein results in increased transport of Barium]] (PMID 12663092)
- Atropine inhibits the reaction [Methacholine Chloride affects the reaction [CACNA1E protein results in increased transport of Barium]] (PMID 12663092)
- Calcium inhibits the reaction [Methacholine Chloride affects the reaction [CACNA1E protein results in increased transport of Barium]] (PMID 12663092)
- Heparin affects the reaction [Methacholine Chloride affects the reaction [CACNA1E protein results in increased transport of Barium]] (PMID 12663092)
- Methacholine Chloride affects the reaction [CACNA1E protein results in increased transport of Barium] (PMID 12663092)
- Ro 31-8425 inhibits the reaction [Methacholine Chloride affects the reaction [CACNA1E protein results in increased transport of Barium]] (PMID 12663092)

Effects on cell and tissue processes:
- Air Pollutants, Occupational promotes the reaction [Methacholine Chloride results in increased positive regulation of smooth muscle contraction], in Lung (PMID 33068619)
- Air Pollutants, Occupational promotes the reaction [Methacholine Chloride results in increased positive regulation of smooth muscle contraction], in Trachea (PMID 33068619)
- Methacholine Chloride results in increased positive regulation of smooth muscle contraction, in Trachea (PMID 33068619)
- Methacholine Chloride results in increased positive regulation of smooth muscle contraction, in Lung (PMID 33068619)
- [Caffeine affects regulation of metabolic process] which results in decreased abundance of Methacholine Chloride, in Serum (PMID 31568846)
- Methacholine Chloride results in increased smooth muscle contraction, in Lung (PMID 28743514)
- Enflurane inhibits the reaction [Methacholine Chloride results in increased vasodilation], in Aorta (PMID 1599087)
- Halothane inhibits the reaction [Methacholine Chloride results in increased vasodilation], in Aorta (PMID 1599087)
- Halothane inhibits the reaction [Methacholine Chloride results in increased vasodilation], in Aorta, Thoracic (PMID 8624010)
- Isoflurane inhibits the reaction [Methacholine Chloride results in increased vasodilation], in Aorta (PMID 1599087)
- Isoflurane inhibits the reaction [Methacholine Chloride results in increased vasodilation], in Aorta, Thoracic (PMID 8624010)
- Methacholine Chloride results in increased vasodilation, in Aorta (PMID 1599087)
- Methacholine Chloride results in increased vasodilation, in Aorta, Thoracic (PMID 8624010)
